acetylaszonalenin biosynthetic gene cluster from Aspergillus fischeri NRRL 181 (MIBiG BGC0000293)

Organism: Aspergillus fischeri NRRL 181 (NCBI taxon 331117)
Biosynthetic class: NRPS, Type I
Locus: DS027698.1, positions 2428387-2441151
Annotation: completeness unknown, quality questionable.

Compounds
acetylaszonalenin: C25H25N3O3, 415.1896 Da; SMILES CC(=O)N1[C@H]2[C@](C[C@H]3N2C(=O)C4=CC=CC=C4NC3=O)(C5=CC=CC=C51)C(C)(C)C=C; bioactivity: anticancer at 7.8 micromolar; database ids pubchem:102032591

Genes, in cluster order
NFIA_055290 (EAW16180.1; 2359 aa, - strand): nonribosomal peptide synthase, putative. predicted role: biosynthetic; domain order AMP-binding - PCP - Condensation_DCL - AMP-binding - PCP - Epimerization
NFIA_055300 (EAW16181.1; 437 aa, + strand): dimethylallyl tryptophan synthase, putative. predicted role: biosynthetic; domains dmat
NFIA_055310 (EAW16182.1; 509 aa, + strand): transferase family protein. predicted role: biosynthetic, additional; domains Transferase

References: PMID 19001367, PMID 20225828, doi:10.3389/fphar.2022.1006062